Butyrate-Coa (cpd16910) in ModelSEED biochemistry

formula C25H39N7O17P3S, charge -3, mass 834.0

Formed in:
- Acetyl-CoA + H+ + Butyrate <=> Acetate + Butyrate-Coa (rxn13427)
Consumed in:
- NAD + Butyrate-Coa <=> NADH + 2 H+ + Crotonyl-CoA (rxn13429)